A glycan

Properties
- Mass: 722.5
- Composition: (LGulA)4

This glycan is Alginate.
KEGG glycan G08476
Also called: Alginic acid; (LGulA)4

Comment
- Same as: C01768 D02324

Cross-references
- CCSD
- GlyTouCan: G34576RD
- JCGGDB: JCGG-STR014021
